MNXR105916: Amino Acid-Polyamine-Organocation (APC)

Reaction: L-lysine (MNXM1364268) [side 1] + L-threonine (MNXM142) [side 2] = L-lysine (MNXM1364268) [side 2] + L-threonine (MNXM142) [side 1]
Mass and charge balanced. Transport between compartments.
Compounds:
- L-lysine (MNXM1364268; chebi:32551), C6H15N2O2, charge 1, SMILES [NH3+]CCCC[C@H]([NH3+])C(=O)[O-]
- L-threonine (MNXM142; chebi:57926), C4H9NO3, charge 0, SMILES C[C@@H](O)[C@H]([NH3+])C(=O)[O-]
EC numbers: 2.A.3.8.15

The same reaction in each source database:
- BiGG r2005 (Amino Acid-Polyamine-Organocation (APC)): L-Lysine [cytosol] + L-Threonine [extracellular] = L-Threonine [cytosol] + L-Lysine [extracellular]
- VMH r2005: L-threonine [cytosol] + L-lysine [extracellular] => L-threonine [extracellular] + L-lysine [cytosol]
